curcumene biosynthesis (MetaCyc pathway; reactions matched in BKMS-react)

1. (2E,6E)-farnesyl diphosphate = gamma-curcumene + diphosphate
   enzyme: gamma-curcumene synthase (EC 4.2.3.94)
   note: natural substrates
   ids: MetaCyc RXN-10599; BRENDA BR49991
2. (2E,6E)-farnesyl diphosphate = alpha-curcumene + diphosphate
   enzyme: no enzyme assigned
   note: The enzyme catalyzing this reaction has not been characterized.; natural substrates
   ids: MetaCyc RXN-10597
3. (2E,6E)-farnesyl diphosphate = diphosphate + (-)-beta-curcumene
   enzyme:  (EC 4.2.3)
   note: This enzyme, characterized from tobacco, is capable of catalysing both cisoid and transoid cyclization pathways |CITS: [20175559]|. When acting on (2E,6E)-farnesyl diphosphate, the enzyme produces |FRAME: ARISTOLOCHENE| as the major product, via the transoid pathway (|FRAME: ARISTOLOCHENE-SYNTHASE-RXN "EC 4.2.3.9, aristolochene synthase"|). When acting on (2Z,6E)-farnesyl-diphosphate, the enzyme produces several products via the cisoid pathway, the major ones being |FRAME: CPD-13069| (44%) (cf. |FRAME: RXN-12117 "EC 4.2.3.m"|), |FRAME: CPD-8776| (21.5%) (cf. |FRAME: RXN-8585 "EC 4.2.3.ao"|) and |FRAME: CPD-11392| (15.5%) |CITS: [20201526]|.; natural substrates
   ids: MetaCyc RXN-10598
Gene names in square brackets are Swiss-Prot proteins with that EC number.